MNXR144821: Peptidoglycan subunit synthesis P.putida KT2440

Reaction: di-trans,octa-cis-undecaprenyl diphosphate + Peptidoglycan subunit of P.putida KT2440 = di-trans,octa-cis-undecaprenyl diphospho-[N-acetyl-alpha-D-glucosaminyl-(1->4)]-N-acetyl-alpha-D-muramoyl-L-alanyl-D-glutamyl-meso-2,6-diaminopimeloyl-D-alanyl-D-alanine
Not balanced or not checked.

The same reaction in each source database:
- ModelSEED rxn12751 (Peptidoglycan subunit synthesis P.putida KT2440; PPTGS_KT): Undecaprenyl-diphospho-N-acetylmuramoyl--N-acetylglucosamine-L-ala-D-glu-meso-2-6-diaminopimeloyl-D-ala-D-ala = Bactoprenyl diphosphate + Peptidoglycan subunit of P.putida KT2440
